MNXR158175: 3R 3 Hydroxybutanoyl acyl carrier protein hydro lyase

Reaction: Trans Hex 2 enoyl acp (MNXM1091735) + H2O (WATER) = 3 Hydroxyhexanoyl acp (MNXM1091790)
Not balanced or not checked.
Compounds:
- Trans Hex 2 enoyl acp (MNXM1091735; biggM:2theacp)
- H2O (WATER; mnx:WATER), H2O, charge 0, SMILES [H]O[H]
- 3 Hydroxyhexanoyl acp (MNXM1091790; biggM:3hhacp)

The same reaction in each source database:
- BiGG HHYHL2 (3R 3 Hydroxybutanoyl acyl carrier protein hydro lyase): H2O H2O + Trans Hex 2 enoyl acp = 3 Hydroxyhexanoyl acp
